D-glycero-beta-D-manno-heptose 1-phosphate adenylyltransferase
KEGG ortholog K21345
Symbol: rfaE2
EC: 2.7.7.70

## Reactions catalysed
* ATP + D-glycero-beta-D-manno-Heptose 1-phosphate <=> Diphosphate + ADP-D-glycero-beta-D-manno-heptose (R05644)

## Pathways
* O-Antigen nucleotide sugar biosynthesis (map00541)
* Metabolic pathways (map01100)
* Biosynthesis of nucleotide sugars (map01250)

## Modules
* ADP-LDmanHep biosynthesis, sedoheptulose-7P => ADP-LDmanHep (M00064)

## Functional classification
* KEGG Orthology (KO) > Brite Hierarchies > Protein families: metabolism > Lipopolysaccharide biosynthesis proteins
* Enzymes > 2. Transferases > 2.7  Transferring phosphorus-containing groups > 2.7.7  Nucleotidyltransferases > 2.7.7.70  D-glycero-beta-D-manno-heptose 1-phosphate adenylyltransferase
* Lipopolysaccharide biosynthesis proteins > Lipid A

## Cross-references
* COG: COG2870

## References
* Wang L et al. Divergence of biochemical function in the HAD superfamily: D-glycero-D-manno-heptose-1,7-bisphosphate phosphatase (GmhB). Biochemistry 49:1072-81 (2010) doi:10.1021/bi902018y
